ETS1 (v-ets avian erythroblastosis virus E26 oncogene homolog 1)
Gallus gallus, PhosphoSitePlus regulatory sites

Protein type: DNA-binding; Motility/polarity/chemotaxis; Oncoprotein; Transcription factor
UniProt: P13474

Modified sites with a known effect (4):
- S251 phosphorylation: GKLGGQDsFESIESY | domain Ets1_N_flank | function: activity, inhibited | note: The in vitro interaction of  Ets-1 with a high-affinity Ets binding site was assayed with EMSA. | PMID 7961750
- S257 phosphorylation: DSFESIEsYDSCDRL | domain Ets1_N_flank | function: activity, inhibited | note: The in vitro interaction of  Ets-1 with a high-affinity Ets binding site was assayed with EMSA. | PMID 7961750
- S282 phosphorylation: QSLQRVPsYDSFDSE | domain Ets1_N_flank | function: activity, inhibited | note: The in vitro interaction of  Ets-1 with a high-affinity Ets binding site was assayed with EMSA. | PMID 7961750
- S285 phosphorylation: QRVPSYDsFDSEDYP | domain Ets1_N_flank | function: activity, inhibited | note: The in vitro interaction of  Ets-1 with a high-affinity Ets binding site was assayed with EMSA. | PMID 7961750
